# HxlR regulon

Organism: Bifidobacterium angulatum DSM 20098
Source: RegPrecise 3
Regulator type: Transcription factor
Size: 5 genes in 1 operons
Method: comparative genomics reconstruction; positions are relative to the first gene's start codon

Regulated operons:
- hxlP-usp-hxlK-hxlA-hxlB. Sites: GTAGTTAACCGGTACACATG at -131 (score 5.5); GTTGTTAACCGATAAACGTA at -96 (score 5.6); AAACGTAACCGGTAAACTAA at -83 (score 5.5). Genes: hxlP (BIFANG_01235): Predicted hexulose permease; usp (BIFANG_01234): Predicted sugar phosphate isomerase/epimerase; hxlK (BIFANG_01233): Predicted hexulose kinase; hxlA (BIFANG_01232): 3-hexulose 6-phosphate formaldehyde-lyase; hxlB (BIFANG_01231): Predicted 6-phospho-3-hexuloisomerase.

Biological process: Hexulose metabolism
Regulator family: LacI
Regulator locus tag: BIFANG_01236
Regulog: HxlR - Bifidobacteriaceae
